Subunit: NR1I2
Organism: Homo sapiens

Complexes listed under this subunit:
1. NR1I2 x2 [PDB; PDB:6p2b, PDB:4s0t, PDB:6dup, PDB:4s0s, PDB:8eqz, PDB:6s41]